HADH, hydroxyacyl-CoA dehydrogenase (Macaca mulatta)

Lipid-related gene in the LIPID MAPS Proteome Database (LMP014199). Gene ID 696181. UniProt F7DIX8.

Synonyms: HADHSC;
Alternate names: hydroxyacyl-coenzyme A dehydrogenase, mitochondrial; L-3-hydroxyacyl-Coenzyme A dehydrogenase;
Map Location: chromosome:5
KEGG pathways: beta-Oxidation; Butanoate metabolism; Fatty acid biosynthesis, elongation, mitochondria; Fatty acid degradation; Fatty acid elongation; Fatty acid metabolism; Lysine degradation; Lysine degradation, lysine => saccharopine => acetoacetyl-CoA; Metabolic pathways; Tryptophan metabolism; Valine, leucine and isoleucine degradation
GO function: 3-hydroxyacyl-CoA dehydrogenase activity (IEA); NAD+ binding (IEA)
GO process: fatty acid metabolic process (IEA)
Domains: 3-hydroxyacyl-CoA dehydrogenase; 3-hydroxyacyl-CoA dehydrogenase, C-terminal; 3-hydroxyacyl-CoA dehydrogenase, NAD binding; 3-hydroxyacyl-CoA dehydrogenase, conserved site; 6-phosphogluconate dehydrogenase, C-terminal-like; Dehydrogenase, multihelical; NAD(P)-binding domain